Reaction: 14-hydroxytetradecanoate (MNXM12527) + NADP(+) (MNXM5) + H2O (WATER) = H(+) (MNXM1) + tetradecanoate (MNXM314) + O2 (MNXM735438) + NADPH (MNXM738702)
Mass and charge balanced.
Compounds:
- 14-hydroxytetradecanoate (MNXM12527; chebi:77033), C14H27O3, charge -1, SMILES O=C([O-])CCCCCCCCCCCCCO
- NADP(+) (MNXM5; chebi:58349), C21H25N7O17P3, charge -3, SMILES NC(=O)C1=CC=C[N+]([C@@H]2O[C@H](COP(=O)([O-])OP(=O)([O-])OC[C@H]3O[C@@H](N4C=NC5=C4N=CN=C5N)[C@H](OP(=O)([O-])[O-])[C@@H]3O)[C@@H](O)[C@H]2O)=C1
- H2O (WATER; mnx:WATER), H2O, charge 0, SMILES [H]O[H]
- H(+) (MNXM1; mnx:PROTON), H, charge 1, SMILES [H+]
- tetradecanoate (MNXM314; chebi:30807), C14H27O2, charge -1, SMILES CCCCCCCCCCCCCC(=O)[O-]
- O2 (MNXM735438; chebi:15379), O2, charge 0, SMILES O=O
- NADPH (MNXM738702; chebi:57783), C21H26N7O17P3, charge -4, SMILES NC(=O)C1=CN([C@@H]2O[C@H](COP(=O)([O-])OP(=O)([O-])OC[C@H]3O[C@@H](N4C=NC5=C4N=CN=C5N)[C@H](OP(=O)([O-])[O-])[C@@H]3O)[C@@H](O)[C@H]2O)C=CC1

The same reaction in each source database:
- BiGG: H2O H2O + Nicotinamide adenine dinucleotide phosphate + Omega hydroxy tetradecanoate (n-C14:0) = H+ + Nicotinamide adenine dinucleotide phosphate - reduced + O2 O2 + Tetradecanoate (n-C14:0)
- VMH: O2 + h + Nicotinamide adenine dinucleotide phosphate - reduced + tetradecanoate (n-C14:0) => Water + Nicotinamide adenine dinucleotide phosphate + omega hydroxy tetradecanoate (n-C14:0)

Names: Fatty acid omega-hydroxylase

Source identifiers: BiGG FAH2, VMH FAH2
MetaNetX MNXR99232
